Organism: Mus musculus
Source: TRRUST v2
Content: regulatory links found by sentence-based text mining and checked by hand

Activated targets (3):
- Adra2b (adrenergic receptor, alpha 2b): PMID 17979185
- Igfbp5 (insulin-like growth factor binding protein 5): PMID 11973331
- Sftpa1 (surfactant associated protein A1): PMID 10488087

Repressed targets (2):
- Erbb2 (erb-b2 receptor tyrosine kinase 2): PMID 2577338
- Col5a2 (collagen, type V, alpha 2): PMID 12673206

Targets, direction not stated (8):
- Adora2b (adenosine A2b receptor): PMID 17979185
- Ccna1 (cyclin A1): PMID 11264176
- Eln (elastin): PMID 15615710
- Lin9 (lin-9 DREAM MuvB core complex component): PMID 17098733
- Mip (major intrinsic protein of lens fiber): PMID 17098733
- Pou5f1 (POU domain, class 5, transcription factor 1): PMID 18575582
- Prrc2a (proline-rich coiled-coil 2A): PMID 22513242
- Rfx2 (regulatory factor X, 2 (influences HLA class II expression)): PMID 20003220

Transcription factor: Mybl2 (Myb proto-oncogene like 2)
